OPRD1: innate immunity interactions
Curated in InnateDB. Organism: Homo sapiens.

- ADRB2 interacts with OPRD1 (physical association). affinity chromatography technology, PMID 11278447; coimmunoprecipitation, epithelial cell, embryonic kidney cell line, PMID 11278447
- OPRD1 physically associates with OPRD1 (physical association). affinity chromatography technology, PMID 11278447; coimmunoprecipitation, epithelial cell, embryonic kidney cell line, PMID 11278447